Organism: Cereibacter sphaeroides (strain KD131 / KCTC 12085) (Rhodobacter sphaeroides)

Sub-pathway: N-formimidoyl-L-glutamate from L-histidine
Step 1 of 3: Histidine ammonia-lyase, gene hutH (RSKD131_1252), UniProt B9KSW6, EC 4.3.1.3
  L-histidine = trans-urocanate + NH4(+) [RHEA:21232]
  Location: Cytoplasm
  Evidence for the pathway: by sequence model
Step 3 of 3: Imidazolonepropionase, gene hutI (RSKD131_1251), UniProt B9KSW5, EC 3.5.2.7
  4-imidazolone-5-propanoate + H2O = N-formimidoyl-L-glutamate [RHEA:23660]
  Cofactors: Zn(2+), Fe(3+)
  Location: Cytoplasm
  Evidence for the pathway: by sequence model

Pathway: L-histidine degradation into L-glutamate (amino-acid degradation) in Cereibacter sphaeroides (strain KD131 / KCTC 12085) (Rhodobacter sphaeroides).
